One subsystem of Smallbone2013 - Yeast metabolic model with modular rate law, merged with Pritchard 2002 (BioModels BIOMD0000000473), a genome-scale metabolic model of Saccharomyces cerevisiae S288C: 8 reactions.
The model assigns no subsystems; reactions are grouped by the KEGG pathway of their KEGG reaction, so a group may be only a fragment of its pathway.

1. hydroxymethylglutaryl CoA synthase
   acetoacetyl-CoA + acetyl-CoA <=> 3-hydroxy-3-methylglutaryl-CoA + CoA  (cell)
   KEGG R01978

2. hydroxymethylglutaryl CoA reductase
   3-hydroxy-3-methylglutaryl-CoA + 2 NADPH <=> (R)-mevalonate + CoA + 2 NADP(+)  (cell)
   KEGG R02082

3. mevalonate kinase (atp)
   (R)-mevalonate + ATP <=> (R)-5-phosphomevalonic acid + ADP  (cell)
   KEGG R02245

4. phosphomevalonate kinase
   (R)-5-phosphomevalonic acid + ATP <=> (R)-5-diphosphomevalonic acid + ADP  (cell)
   KEGG R03245

5. mevalonate pyrophoshate decarboxylase
   (R)-5-diphosphomevalonic acid + ATP <=> ADP + CO2 + isopentenyl diphosphate + phosphate  (cell)
   KEGG R01121

6. dimethylallyltranstransferase
   isopentenyl diphosphate + prenyl diphosphate <=> diphosphate + geranyl diphosphate  (cell)
   KEGG R01658

7. geranyltranstransferase
   geranyl diphosphate + isopentenyl diphosphate <=> farnesyl diphosphate + diphosphate  (cell)
   KEGG R02003

8. isopentenyl-diphosphate D-isomerase
   isopentenyl diphosphate <=> prenyl diphosphate  (cell)
   KEGG R01123

Subsystem: Terpenoid backbone biosynthesis